10 reactions in ModelSEED biochemistry, ordered through shared intermediates.

1. rxn03874 | R05595 | H2O + Crotonyl-CoA <=> 3-Hydroxybutanoyl-CoA | EC 4.2.1.119, 4.2.1.17, 4.2.1.55; dG'0 -0.9 +/- 0.2 kcal/mol (openTECR)
2. rxn22098 | 3-hydroxy-behenoyl-CoA dehydratase | (3R)-3-hydroxy-behenoyl-CoA <=> H2O + (2E)-docosenoyl-CoA | EC 4.2.1.-, 4.2.1.119; dG'0 0.6 +/- 0.4 kcal/mol (eQuilibrator)
3. rxn22099 | 3-hydroxy-lignoceroyl-CoA dehydratase | (3R)-3-hydroxy-lignoceroyl-CoA <=> H2O + (2E)-lignocerenoyl-CoA | EC 4.2.1.-, 4.2.1.119; dG'0 0.6 +/- 0.4 kcal/mol (eQuilibrator)
4. rxn22100 | 3-hydroxy-cerotoyl-CoA dehydratase | (3R)-3-hydroxy-cerotoyl-CoA <=> H2O + (2E)-cerotenoyl-CoA | EC 4.2.1.-, 4.2.1.119; dG'0 0.6 +/- 0.4 kcal/mol (eQuilibrator)
5. rxn22146 | (R)-3-hydroxydecanoyl-CoA synthase | CoA + (R)-3-Hydroxydecanoyl-[acyl-carrier protein] <=> ACP + (R)-3-hydroxydecanoyl-CoA | EC 2.4.1.-
6. rxn22145 | poly[(R)-3-hydroxydecanoate] polymerase | (R)-3-hydroxydecanoyl-CoA => CoA
7. rxn23565 | 3-hydroxy-arachidoyl-CoA dehydratase | (3R)-3-hydroxy-arachidoyl-CoA <=> H2O + (2E)-arachidoenoyl-CoA | EC 4.2.1.-, 4.2.1.119; dG'0 0.6 +/- 0.4 kcal/mol (eQuilibrator)
8. rxn24390 | AtECH2 | D-3-HYDROXYACYL-COA <=> H2O + TRANS-D2-ENOYL-COA | EC 4.2.1.119, 4.2.1.17
9. rxn24391 | 3-hydroxystearoyl-dehydratase | (3R)-3-hydroxy-stearoyl-CoA <=> H2O + (2E)-Octadecenoyl-CoA | EC 4.2.1.-, 4.2.1.119; dG'0 0.6 +/- 0.4 kcal/mol (eQuilibrator)
10. rxn37285 | AtECH2 | (R)-3-hydroxydecanoyl-CoA <=> H2O + (2E)-Decenoyl-CoA | EC 4.2.1.119; dG'0 0.6 +/- 0.4 kcal/mol (eQuilibrator)

These steps belong to the MetaCyc pathway polyhydroxydecanoate biosynthesis.
Classes: Storage Compound Biosynthesis